Vortioxetine (USAN)
KEGG drug D10184
Also called: Brintellix (TN)

Properties
Formula: C18H22N2S
Exact mass: 298.1504
Mol weight: 298.45

Efficacy
Antianxiety, Antidepressant, Serotonin receptor antagonist

Targets
SLC6A4 (HTT)
HTR3
HTR1A

Pathways of the targets
Neuroactive ligand-receptor interaction (hsa04080)
Serotonergic synapse (hsa04726)

Metabolism
Enzyme: CYP2D6; CYP3A4, CYP3A5, CYP2C19, CYP2C9, CYP2A6, CYP2C8, CYP2B6

Class
Neuropsychiatric agent
DG01483  5-HT1A-receptor agonist
Gastrointestinal agent
DG01489  5-HT3-receptor antagonist
Metabolizing enzyme substrate
DG01638  CYP2A6 substrate
DG02919  CYP2B6 substrate
DG02918  CYP2C8 substrate
DG01642  CYP2C9 substrate
DG01639  CYP2C19 substrate
DG01644  CYP2D6 substrate
DG01633  CYP3A/CYP3A4 substrate
DG02913  CYP3A4 substrate
DG02925  CYP3A5 substrate

Classification
Anatomical Therapeutic Chemical (ATC) classification > N NERVOUS SYSTEM > N06 PSYCHOANALEPTICS > N06A ANTIDEPRESSANTS > N06AX Other antidepressants > N06AX26 Vortioxetine
Drug groups > Neuropsychiatric agent > DG01483  5-HT1A-receptor agonist > DG00965  Vortioxetine
Drug groups > Gastrointestinal agent > DG01489  5-HT3-receptor antagonist > DG00965  Vortioxetine
Drug groups > Metabolizing enzyme substrate > DG01638  CYP2A6 substrate > DG00965  Vortioxetine
Drug groups > Metabolizing enzyme substrate > DG02919  CYP2B6 substrate > DG00965  Vortioxetine
Drug groups > Metabolizing enzyme substrate > DG02918  CYP2C8 substrate > DG00965  Vortioxetine
Drug groups > Metabolizing enzyme substrate > DG01642  CYP2C9 substrate > DG00965  Vortioxetine
Drug groups > Metabolizing enzyme substrate > DG01639  CYP2C19 substrate > DG00965  Vortioxetine
Drug groups > Metabolizing enzyme substrate > DG01644  CYP2D6 substrate > DG00965  Vortioxetine
Drug groups > Metabolizing enzyme substrate > DG01633  CYP3A/CYP3A4 substrate > DG02913  CYP3A4 substrate > DG00965  Vortioxetine
Drug groups > Metabolizing enzyme substrate > DG02925  CYP3A5 substrate > DG00965  Vortioxetine
Target-based classification of drugs > G Protein-coupled receptors > Rhodopsin family > Serotonin > HTR1A
Target-based classification of drugs > Ion channels > Ligand-gated ion channels > Serotonin > HTR3
Target-based classification of drugs > Transporters > Solute carrier family > SLC6 > SLC6A4 (HTT)
Drug metabolizing enzymes and transporters [br08309.html] > Drug metabolizing enzymes

Comment
Fluoxetine derivatives, thioether type
ATC code: N06AX26
Chemical structure group: DG00965
Product (DG00965): D10185<JP/US>

Cross-references
CAS: 508233-74-7
PubChem: 135626902
ChEBI: 76016
PDB-CCD: VTX[PDBj]
LigandBox: D10184
